# Cromolyn sodium (USP)
KEGG drug D00526
Also called: Sodium cromoglicate (JP19); Gastrocrom (TN); Intal (TN)

## Properties
- Formula: C23H14O11. 2Na
- Exact mass: 512.0332
- Mol weight: 512.33

## Efficacy
- Antiallergic, Antiasthmatic, Chemical mediator release inhibitor

## Class
- Anti-allergic agent
- DG01805  Mediator release inhibitor

## Classification
- Anatomical Therapeutic Chemical (ATC) classification > A ALIMENTARY TRACT AND METABOLISM > A07 ANTIDIARRHEALS, INTESTINAL ANTIINFLAMMATORY/ANTIINFECTIVE AGENTS > A07E INTESTINAL ANTIINFLAMMATORY AGENTS > A07EB Antiallergic agents, excl. corticosteroids > A07EB01 Cromoglicic acid
- Anatomical Therapeutic Chemical (ATC) classification > D DERMATOLOGICALS > D11 OTHER DERMATOLOGICAL PREPARATIONS > D11A OTHER DERMATOLOGICAL PREPARATIONS > D11AH Agents for dermatitis, excluding corticosteroids > D11AH03 Cromoglicic acid
- Anatomical Therapeutic Chemical (ATC) classification > R RESPIRATORY SYSTEM > R01 NASAL PREPARATIONS > R01A DECONGESTANTS AND OTHER NASAL PREPARATIONS FOR TOPICAL USE > R01AC Antiallergic agents, excl. corticosteroids > R01AC01 Cromoglicic acid
- Anatomical Therapeutic Chemical (ATC) classification > R RESPIRATORY SYSTEM > R03 DRUGS FOR OBSTRUCTIVE AIRWAY DISEASES > R03B OTHER DRUGS FOR OBSTRUCTIVE AIRWAY DISEASES, INHALANTS > R03BC Antiallergic agents, excl. corticosteroids > R03BC01 Cromoglicic acid
- Anatomical Therapeutic Chemical (ATC) classification > S SENSORY ORGANS > S01 OPHTHALMOLOGICALS > S01G DECONGESTANTS AND ANTIALLERGICS > S01GX Other antiallergics > S01GX01 Cromoglicic acid
- USP drug classification > Genetic, Enzyme, or Protein Disorder: Replacement, Modifiers, Treatment > Cromolyn
- USP drug classification > Ophthalmic Agents > Ophthalmic Anti-allergy Agents > Mast Cell Stabilizer > Cromolyn
- USP drug classification > Respiratory Tract/Pulmonary Agents > Mast Cell Stabilizers > Cromolyn
- Therapeutic category of drugs in Japan > 1  Agents affecting nervous system and sensory organs > 13  Agents affecting sensory organs > 131  Ophthalmic agents > 1319  Others
- Therapeutic category of drugs in Japan > 2  Agents affecting individual organs > 22  Respiratory organ agents > 225  Bronchodilators > 2259  Others
- Therapeutic category of drugs in Japan > 4  Agents affecting cellular function > 44  Allergic agents > 449  Miscellaneous > 4490  Miscellaneous
- Classification of Japanese OTC drugs > Agents for ophthalmologic use > 64 Allergy eye drops
- Classification of Japanese OTC drugs > Agents for otolaryngologic use > 70 Nasal sprays for inflammation
- Risk category of Japanese OTC drugs > Second-class OTC drugs > Inorganic and organic chemicals > Cromoglicic acid
- Drug groups > Anti-allergic agent > DG01805  Mediator release inhibitor > DG00098  Cromoglicic acid
- Drugs listed in the Japanese Pharmacopoeia > Chemicals
- Rx-to-OTC switch list in the USA [br08315.html]
- Rx-to-OTC switch list in Japan [br08314.html]

## Comment
- Inhibition of Clc chloride channel
- Therapeutic category: 1319 2259 4490
- ATC code: A07EB01 D11AH03 R01AC01 R03BC01 S01GX01
- Chemical structure group: DG00098
- Product (DG00098): D00526<JP/US>

## Cross-references
- CAS: 15826-37-6
- PubChem: 7847592
- ChEBI: 128458
- LigandBox: D00526
- J-GLOBAL: J9.015H
